HAT1 Coordinates Histone Production and Acetylation via H4 Promoter Binding.
Source: Biofactoid, through Pathway Commons. Organism: Homo sapiens.
These relations were computed from reaction records, so a cited paper may support only one of the underlying steps.

Network:
- HAT1 changes the state of H4C1, H4C11, H4C12, H4C13, H4C14, H4C15, H4C16, H4C2, H4C3, H4C4, H4C5, H4C6, H4C8, H4C9 [PMID 9427644, 20953179, 23653357].
- HAT1 controls expression of H4C1, H4C11, H4C12, H4C13, H4C14, H4C15, H4C16, H4C2, H4C3, H4C4, H4C5, H4C6, H4C8, H4C9.
- HAT1 interacts with RBBP7 [PMID 20080577, 20953179, 22939629, 24981860, 26186194, 26344197 and 5 more].

Genes (16): H4C1, H4C11, H4C12, H4C13, H4C14, H4C15, H4C16, H4C2, H4C3, H4C4, H4C5, H4C6, H4C8, H4C9, HAT1, RBBP7